Automatic matches of the figure's words to Homo sapiens gene names (unchecked): TLR4, IL1B, IL1R1, NLRP3

Caption: Schema of signaling pathway involved in HSP60-mediated NLRP3 inflammasome activation and subsequent IL-1β production. IL-1β induces its own production by the activated microglia in a HSP60-dependent manner. HSP60, after being upregulated by IL-1β, gets secreted outside and binds with TLR4 of the microglia to activate p38 MAPK []. Binding of HSP60 with TLR4 facilitates NF-κB phosphorylation, mitochondrial damage, and ROS generation and finally activates NLRP3 inflammasome leading to IL-1β production. JEV also augments HSP60 production and thus influences inflammasome complex to induce a consecutive expression of IL-1β and, in turn, induces an exaggerated immune response
Paper: HSP60 critically regulates endogenous IL-1β production in activated microglia by stimulating NLRP3 inflammasome pathway. Shalini Swaroop, et al. J Neuroinflammation. 2018;15:177. PMC5994257, F11
Pathway figure: Schema of signaling pathway involved in HSP60-mediated NLRP3 inflammasome activation and subsequent IL-1B production
